EC 1.1.1.32, mevaldate reductase (SABIO-RK enzyme)
Other names: (R)-mevalonate:NAD+ oxidoreductase; mevalonic dehydrogenase
Class: Oxidoreductases > Acting on the CH-OH group of donors > With NAD(+) or NADP(+) as acceptor

Reactions measured:
- NAD+ + (R)-Mevalonate <-> NADH + H+ + Mevaldate
- NADP+ + (R)-Mevalonate <-> H+ + NADPH + Mevaldate